Organism: Homo sapiens

Receptors in cell-cell communication lists:
1. TNFRSF14 (Tumor necrosis factor receptor superfamily member 14): listed by Kirouac 2010

Ligand: tumor necrosis factor (ligand) superfamily, member 14 (TNFSF14 / LIGHT)